# probable permease of ABC transporter (PA3512)

Organism: Pseudomonas aeruginosa PAO1
Location: Cytoplasmic Membrane
General function: transport